Reaction: Cyanide + Heptanal <-> (S)-2-Hydroxyoctanenitrile (SABIO-RK)

Baliospermum montanum: (S)-hydroxynitrile lyase (EC 4.1.2.47), bmhnl (D1MX73). Source: S-selective hydroxynitrile lyase from a plant Baliospermum montanum: molecular characterization of recombinant enzyme (PMID 21352863).
  - Heptanal + Cyanide => (S)-2-Hydroxyoctanenitrile; tissue leaf; rate law Michaelis-Menten; recombinant; pH 4, 25 °C; kcat 0.66 s^-1, kcat/Km(Heptanal) 18 M^-1 s^-1, Vmax 2.25e-05 mol s^-1 g^-1, Km(Heptanal) 0.0365 M